TF:F7 (TF:F7 [plasma membrane])
Signalling relations curated in SPIKE. Organism: Homo sapiens.
Generated from Reactome TF_F7__plasma_membrane_1. Matched to Reactome TF:F7a [plasma membrane]

- Complex with members: F7, F3